A drug

## Properties
- Formula: C20H27N
- Exact mass: 281.2144
- Mol weight: 281.43

## Efficacy
- Antispasmodic, Smooth muscle relaxant

This drug is Alverine (INN).
KEGG drug D07440

## Classification
- Anatomical Therapeutic Chemical (ATC) classification > A ALIMENTARY TRACT AND METABOLISM > A03 DRUGS FOR FUNCTIONAL GASTROINTESTINAL DISORDERS > A03A DRUGS FOR FUNCTIONAL GASTROINTESTINAL DISORDERS > A03AX Other drugs for functional gastrointestinal disorders > A03AX08 Alverine

## Comment
- ATC code: A03AX08
- Chemical structure group: DG00049

## Cross-references
- CAS: 150-59-4
- PubChem: 51091771
- ChEBI: 518413
- LigandBox: D07440
- NIKKAJI: J5.855F
